L-proline biosynthesis in Desulforamulus reducens (strain ATCC BAA-1160 / DSM 100696 / MI-1) (Desulfotomaculum reducens)

Class: Amino-acid biosynthesis

Sub-pathway: L-glutamate 5-semialdehyde from L-glutamate
Step 2 of 2: Gamma-glutamyl phosphate reductase, gene proA (Dred_1169), UniProt A4J3Q0, EC 1.2.1.41
  L-glutamate 5-semialdehyde + phosphate + NADP(+) = L-glutamyl 5-phosphate + NADPH + H(+) [RHEA:19541]
  Location: Cytoplasm
  Evidence for the pathway: by sequence model
